Immunological Involvement of MicroRNAs in the Key Events of Systemic Lupus Erythematosus
Immunological Involvement of MicroRNAs in the Key Events of Systemic Lupus Erythematosus. Mingxuan Chi, et al. Front Immunol. 2021;12:699684. PMC8365877, F3

Molecular mechanisms by which miRNAs promote B cell hyperactivity in SLE patients. These aberrant expressed miRNAs promote B cells abnormal activation and autoantibodies production in SLE by affecting important protein molecules in the B cell signaling pathway. MiR-15a interacts the Bcl-2 gene directly, which leads to the decrease of Bcl-2 and activation of intrinsic apoptotic pathway of regulatory B-10 cells. MiR-7 mediates the suppression of PTEN/AKT signaling, and then promotes B cell differentiation into plasma cells and spontaneous germinal center formation. Decreasing miR-155 in B cells contributes to the SHIP-1 reduction, which leads to the production of serum IgG anti-dsDNA antibodies. MiR-155 also suppresses PU.1 and TNF-α, and then inhibits BAFF and CD19 protein expression, and promotes the B cell proliferation and antibody production in SLE. MiR-30a increases in B cells of SLE patients and directly decreases the expression of Lyn, an important mediator of B cell activation, via targeting with the 3’-UTR of Lyn mRNA. MOMP, Mitochondrial outer membrane permeabilization; BAX/BAK, Bcl-2-associated X protein/Bcl-2 homologous antagonist killer.

Possible Homo sapiens genes, matched automatically to the figure's text: CD19, MIR1246, PTEN, BAX, EBF1, LYN, BCR, CD180, CD40, CD80, CD86
Possible Mus musculus genes, matched automatically to the figure's text: Cd19, Pten, Bel, Bax, Ebf1, Lyn, Bcr, Cd180, Cd40, Cd80, Cd86
